Pathway figure: Ba Zhen Tang Delaying Skin Photoaging Based on Network Pharmacology and Molecular Docking
Paper: Mechanism of Ba Zhen Tang Delaying Skin Photoaging Based on Network Pharmacology and Molecular Docking. Miao Han, et al. Clin Cosmet Investig Dermatol. 2022;15:763-781. PMC9058032, F5
Text mining of the figure suggests these Homo sapiens genes: TNF, AGT, TRAF2, TRAF3, DAO, PROC, NEB, BAS, PUS1, SELE, CA1, POR, FES, LIF, MMP14, BIN1, NOD2, SOCS3, TH, COL1AR

Caption: KEGG pathway enrichment analysis. (A) The ordinate represents the names of the pathways; the abscissa represents the ratio of the number of enriched genes in each pathway to the core genes; the color of the dot corresponds to the P value; the size of the dots reflects the number of genes. (B) MAPK signaling pathway, enriched with 19 core target genes. (C) TNF signaling pathway, enriched with 18 core target genes. (D) AGE-RAGE signaling pathway in diabetic complications, enriched with 18 core target genes.
